Pathway figure: Metabolic reprogramming in the tumor microenvironment
Paper: Concerns regarding lipid metabolism, immune regulation, and methodology in a study on esophageal cancer lymph node metastasis. Xu Cui, et al. World J Gastrointest Surg. 2025 Nov 27;17(11). PMC12679017, F1
Possible Homo sapiens genes, matched automatically to the figure's text: FASN, CD36, HMGCR, LPL, FAS

Caption: Metabolic reprogramming in the tumor microenvironment[3]. In the tumor microenvironment, disorganized blood vessels deliver glucose and oxygen, mostly taken up by tumor cells, leading to hypoxia and glucose deprivation. Tumor cells show activated glycolysis, producing more lactic acid but insufficient energy. Lipoprotein lipase from tumor and stromal cells activates adipocytes, inducing lipolysis of triglycerides and fatty acid (FA) secretion; FAs enter cells via CD36 or FA transport proteins. Tumor cells also generate FAs de novo using acetyl-CoA from glucose catabolism, involving acetyl-coA carboxylase and FA synthase. These FAs participate in FA oxidation or other pathways, producing immunosuppressive factors or forming lipid droplets. Additionally, lipoproteins in the microenvironment are transported via lipoprotein receptors and catabolized to cholesterol intracellularly; tumor cells also synthesize cholesterol via the mevalonate pathway. Dysregulated lipid metabolism in tumor cells promotes an acidic, hypoxic, glucose-deprived, and lipid-rich immunosuppressive microenvironment. Citation: Yu W, Lei Q, Yang L, Qin G, Liu S, Wang D, Ping Y, Zhang Y. Contradictory roles of lipid metabolism in immune response within the tumor microenvironment. J Hematol Oncol 2021; 14: 187. Copyright ©The Author(s) 2021. Published by Biomed Central (Supplementary material). LPL: Lipoprotein lipase; FA: Fatty acid; FATP: Fatty acid transport protein; FAO: Fatty acid oxidation; LD: Lipid droplet; LR: Lipoprotein receptor
